ModelSEED biochemistry: compounds

ent-13-epi-manoyl oxide (cpd37836): formula C20H34O, charge 0; SMILES C=C[C@@]1(C)CC[C@H]2[C@]3(C)CCCC(C)(C)[C@H]3CC[C@]2(C)O1; InChIKey IGGWKHQYMAJOHK-QVHQYWGISA-N; synonyms (-)-ent-13-epi-Manoyl oxide; (3R,4aS,6aR,10aR,10bS)-3-ethenyl-3,4a,7,7,10a-pentamethyldodecahydro-1H-naphtho[2,1-b]pyran; ChEBI 138224; reaction: ent-8alpha-hydroxylabd-13-en-15-yl diphosphate => PPi + ent-13-epi-manoyl oxide (rxn49220)
(13R)-9,13-epoxylabd-14-ene (cpd37838): formula C20H34O, charge 0; SMILES C=C[C@@]1(C)CC[C@@]2(O1)[C@H](C)CC[C@H]1C(C)(C)CCC[C@@]12C; InChIKey YFIVBYGSVFHTOP-XIHRTOKZSA-N; synonyms (1R,2R,4aS,5'R,8aS)-5'-ethenyl-2,5,5,5',8a-pentamethyloctahydro-2H-spiro[naphthalene-1,2'-oxolane]; ChEBI 138233; reaction: peregrinol diphosphate => PPi + (13R)-9,13-epoxylabd-14-ene (rxn53715)
(13R)-manoyl oxide (cpd37839): formula C20H34O, charge 0; SMILES C=C[C@@]1(C)CC[C@H]2[C@@]3(C)CCCC(C)(C)[C@@H]3CC[C@@]2(C)O1; InChIKey IGGWKHQYMAJOHK-CZKCSJLSSA-N; synonyms (3R,4aR,6aS,10aS,10bS)-3-ethenyl-3,4a,7,7,10a-pentamethyldodecahydro-1H-naphtho[2,1-b]pyran; ChEBI 138234; reaction: (13E)-8alpha-hydroxylabda-13-en-15-yl diphosphate => PPi + (13R)-manoyl oxide (rxn53716)
a pyrimidine ribonucleoside 5'-phosphate (cpd37840): formula C9H9N2O7PR4, charge -1; SMILES *C1=[NH+]C(=*)N([C@@H]2O[C@H](COP(=O)([O-])[O-])[C@@H](O)[C@H]2O)C(*)=C1*; ChEBI 138238; reaction: H2O + a pyrimidine ribonucleoside 5'-phosphate <=> ribose-5-phosphate + a pyrimidine nucleobase (rxn48834)
3-hydroxyhexane-2,5-dione (cpd37841): formula C6H10O3, charge 0; SMILES CC(=O)CC(=O)C(C)O; InChIKey MGEAAKFVOQZVFH-UHFFFAOYSA-N; synonyms 3-hydroxy-2,5-hexanedione; 3-hydroxy-hexane-2,5-dione; ChEBI 138251; reaction: H+ + Acetoacetate + 2-Oxopropanal <=> CO2 + 3-hydroxyhexane-2,5-dione (rxn53717)
hexanoyl-sn-glycero-3-phosphoethanolamine (cpd37843): formula C5H12NO6PR2, charge 0; SMILES *OC[C@H](COP(=O)([O-])OCC[NH3+])O*; synonyms 6:0-LPE; lysophosphatidylethanolamine 6:0 zwitterion; ChEBI 138267; reaction: 1,2-dihexanoyl-sn-glycero-3-phosphoethanolamine + 2-heptanoyl-sn-glycero-3-phosphocholine <=> 1-hexanoyl-2-heptanoyl-sn-glycero-3-phosphocholine + hexanoyl-sn-glycero-3-phosphoethanolamine (rxn53719)
D-xylulose 1,5-bisphosphate (cpd37844): formula C5H8O11P2, charge -4; SMILES O=C(COP(=O)([O-])[O-])[C@@H](O)[C@H](O)COP(=O)([O-])[O-]; InChIKey YAHZABJORDUQGO-WUJLRWPWSA-J; synonyms 1,5-di-O-phosphonato-D-xylulose; ChEBI 138268; reaction: H2O + D-xylulose 1,5-bisphosphate <=> Phosphate + D-Xylulose5-phosphate (rxn53720)
1-O-hexadecyl-2-nonadioyl-sn-glycero-3-phosphocholine (cpd37845): formula C33H65NO9P, charge -1; SMILES CCCCCCCCCCCCCCCCOC[C@H](COP(=O)([O-])OCC[N+](C)(C)C)OC(=O)CCCCCCCC(=O)[O-]; InChIKey ZDFOCDTXDPKJKA-WJOKGBTCSA-M; synonyms (9R)-9-[(hexadecyloxy)methyl]-2,2-dimethyl-6-oxido-6,11-dioxo-5,7,10-trioxa-2-azonia-6lambda(5)-phosphanonadecan-19-oate; 1-O-hexadecyl-2-azelaoyl-sn-glycero-3-phosphocholine(1-); Azelaoyl-PAF(1-); PC(O-16:0/9:0(COOH))(1-); ChEBI 138269; reaction: H2O + 1-O-hexadecyl-2-nonadioyl-sn-glycero-3-phosphocholine => H+ + Azelaic acid + 1-O-hexadecyl-sn-glycero-3-phosphocholine (rxn53721)
a 5'-diphospho-(purine-ribonucleoside) residue (cpd37846): formula C5H8O10P2R2, charge -2; SMILES *O[C@H]1[C@@H](O)[C@H](*)O[C@@H]1COP(=O)([O-])OP(=O)([O-])O; ChEBI 138276
5'-triphospho-guanosine-ribonucleotide residue (cpd37847): formula C15H19N5O20P4R2, charge -4; SMILES *O[C@H]1[C@@H](O)[C@H](*)O[C@@H]1COP(=O)([O-])O[C@H]1[C@@H](O)[C@H](n2cnc3c(=O)[nH]c(N)nc32)O[C@@H]1COP(=O)([O-])OP(=O)([O-])OP(=O)([O-])O; ChEBI 138278
adenosine-5'-diphospho-5'-(ribonucleotide) residue (cpd37848): formula C15H19N5O13P2R2, charge -2; SMILES *O[C@H]1[C@@H](O)[C@H](*)O[C@@H]1COP(=O)([O-])OP(=O)([O-])OC[C@H]1O[C@@H](n2cnc3c(N)ncnc32)[C@H](O)[C@@H]1O; ChEBI 138280
5'-end ribonucleotide residue (cpd37849): formula C5H7O7PR2, charge -2; SMILES *O[C@H]1[C@@H](O)[C@H](*)O[C@@H]1COP(=O)([O-])[O-]; ChEBI 138282
5'-end 5'-dephospho ribonucleotide residue (cpd37850): formula C5H8O4R2, charge 0; SMILES *O[C@H]1[C@@H](O)[C@H](*)O[C@@H]1CO; ChEBI 138284
N-terminal N,N-dimethyl-L-alanyl-L-prolyl-L-lysine residue (cpd37851): formula C16H31N4O3R, charge 2; SMILES *C(=O)[C@H](CCCC[NH3+])NC(=O)[C@@H]1CCCN1C(=O)[C@H](C)[NH+](C)C; ChEBI 138286
a 5'-end triphospho-(purine-ribonucleoside) residue (cpd37852): formula C5H8O13P3R2, charge -3; SMILES *O[C@H]1[C@@H](O)[C@H](*)O[C@@H]1COP(=O)([O-])OP(=O)([O-])OP(=O)([O-])O; ChEBI 138288
2-hydroxyoctanoyl-CoA (cpd37853): formula C29H46N7O18P3S, charge -4; SMILES CCCCCCC(O)C(=O)SCCNC(=O)CCNC(=O)[C@H](O)C(C)(C)COP(=O)([O-])OP(=O)([O-])OC[C@H]1O[C@@H](n2cnc3c(N)ncnc32)[C@H](O)[C@@H]1OP(=O)([O-])[O-]; InChIKey OVBGFRQBFVNBFL-PMDCUQHOSA-J; synonyms 2-hydroxycapryloyl-CoA(4-); 2-hydroxyoctanoyl-coenzyme A(4-); ChEBI 138290; reaction: O2 + 2-Oxoglutarate + Octanoyl-CoA => CO2 + Succinate + 2-hydroxyoctanoyl-CoA (rxn53733)
2-hydroxydecanoyl-CoA (cpd37854): formula C31H50N7O18P3S, charge -4; SMILES CCCCCCCCC(O)C(=O)SCCNC(=O)CCNC(=O)[C@H](O)C(C)(C)COP(=O)([O-])OP(=O)([O-])OC[C@H]1O[C@@H](n2cnc3c(N)ncnc32)[C@H](O)[C@@H]1OP(=O)([O-])[O-]; InChIKey PQDFXIRPSAHPRP-DCLPJPSESA-J; synonyms 2-hydroxydecanoyl-coenzyme A(4-); ChEBI 138292; reaction: O2 + 2-Oxoglutarate + Decanoyl-CoA => CO2 + Succinate + 2-hydroxydecanoyl-CoA (rxn53734)
2-hydroxy-3-methylbutanoyl-CoA (cpd37855): formula C26H40N7O18P3S, charge -4; SMILES CC(C)C(O)C(=O)SCCNC(=O)CCNC(=O)[C@H](O)C(C)(C)COP(=O)([O-])OP(=O)([O-])OC[C@H]1O[C@@H](n2cnc3c(N)ncnc32)[C@H](O)[C@@H]1OP(=O)([O-])[O-]; InChIKey OSGWCUXYFMVTPH-MPVICIIESA-J; synonyms 2-hydroxy-3-methylbutanoyl-CoA(4-); ChEBI 138296; reaction: O2 + 2-Oxoglutarate + Isovaleryl-CoA => CO2 + Succinate + 2-hydroxy-3-methylbutanoyl-CoA (rxn53736)
2-hydroxyheptadecanoyl-CoA (cpd37856): formula C38H64N7O18P3S, charge -4; SMILES CCCCCCCCCCCCCCCC(O)C(=O)SCCNC(=O)CCNC(=O)[C@H](O)C(C)(C)COP(=O)([O-])OP(=O)([O-])OC[C@H]1O[C@@H](n2cnc3c(N)ncnc32)[C@H](O)[C@@H]1OP(=O)([O-])[O-]; InChIKey UORNFJCSMDDBIC-FWWYCUMBSA-J; synonyms 2-hydroxyheptadecanoyl-coenzyme A(4-); ChEBI 138297; reaction: O2 + 2-Oxoglutarate + heptadecanoyl-CoA => CO2 + Succinate + 2-hydroxyheptadecanoyl-CoA (rxn53737)
2-hydroxyeicosanoyl-CoA (cpd37857): formula C41H70N7O18P3S, charge -4; SMILES CCCCCCCCCCCCCCCCCCC(O)C(=O)SCCNC(=O)CCNC(=O)[C@H](O)C(C)(C)COP(=O)([O-])OP(=O)([O-])OC[C@H]1O[C@@H](n2cnc3c(N)ncnc32)[C@H](O)[C@@H]1OP(=O)([O-])[O-]; InChIKey OABXIFAEJYWYDG-MNCIRMMRSA-J; synonyms 2-hydroxyarachidoyl-CoA(4-); ChEBI 138298; reaction: O2 + 2-Oxoglutarate + Icosanoyl-CoA => CO2 + Succinate + 2-hydroxyeicosanoyl-CoA (rxn53738)
2-hydroxydodecanoyl-CoA (cpd37858): formula C33H54N7O18P3S, charge -4; SMILES CCCCCCCCCCC(O)C(=O)SCCNC(=O)CCNC(=O)[C@H](O)C(C)(C)COP(=O)([O-])OP(=O)([O-])OC[C@H]1O[C@@H](n2cnc3c(N)ncnc32)[C@H](O)[C@@H]1OP(=O)([O-])[O-]; InChIKey DGCUOCHMLBJZEF-NJLCRHPKSA-J; synonyms 2-hydroxylauroyl-CoA(4-); ChEBI 138299; reaction: O2 + 2-Oxoglutarate + Lauroyl-CoA => CO2 + Succinate + 2-hydroxydodecanoyl-CoA (rxn53740)
2-hydroxytetradecanoyl-CoA (cpd37859): formula C35H58N7O18P3S, charge -4; SMILES CCCCCCCCCCCCC(O)C(=O)SCCNC(=O)CCNC(=O)[C@H](O)C(C)(C)COP(=O)([O-])OP(=O)([O-])OC[C@H]1O[C@@H](n2cnc3c(N)ncnc32)[C@H](O)[C@@H]1OP(=O)([O-])[O-]; InChIKey FTHAAWMGKVTJIF-UCXPIXOESA-J; synonyms 2-hydroxymyristoyl-CoA(4-); ChEBI 138300; reaction: O2 + 2-Oxoglutarate + Myristoyl-CoA => CO2 + Succinate + 2-hydroxytetradecanoyl-CoA (rxn53741)
N-terminal N,N,N-trimethyl-L-alanyl-L-prolyl-L-lysine residue (cpd37860): formula C17H33N4O3R, charge 2; SMILES *C(=O)[C@H](CCCC[NH3+])NC(=O)[C@@H]1CCCN1C(=O)[C@H](C)[N+](C)(C)C; ChEBI 138315
N-terminal N,N-dimethyl-L-seryl-L-prolyl-L-lysyl residue (cpd37861): formula C16H30N4O4R, charge 1; SMILES *C(=O)[C@H](CCCC[NH3+])NC(=O)[C@@H]1CCCN1C(=O)[C@H](CO)N(C)C; ChEBI 138316
N-terminal N,N,N-trimethyl-L-seryl-L-prolyl-L-lysine residue (cpd37862): formula C17H33N4O4R, charge 2; SMILES *C(=O)[C@H](CCCC[NH3+])NC(=O)[C@@H]1CCCN1C(=O)[C@H](CO)[N+](C)(C)C; ChEBI 138317
19-hydroxy-9alpha,11alpha-methylene thromboxane A2 (cpd37864): formula C21H33O5, charge -1; SMILES CC(O)CCC[C@H](O)/C=C/[C@H]1O[C@H]2C[C@H](C2)[C@@H]1C/C=C\CCCC(=O)[O-]; InChIKey RWKLFZNKJPQWRW-RBHGNWNXSA-M; synonyms (5Z)-7-{(1R,3R,4S,5R)-3-[(1E,3S)-3,7-dihydroxyoct-1-en-1-yl]-2-oxabicyclo[3.1.1]heptan-4-yl}hept-5-enoate; 19-hydroxy-(9alpha,11alpha)-methylene thromboxane A2(1-); 19-hydroxycarbocyclic TXA2(1-); ChEBI 138323; reaction: O2 + 9alpha,11alpha-methylene thromboxane A2 + reduced [NADPH--hemoprotein reductase] <=> H2O + H+ + 19-hydroxy-9alpha,11alpha-methylene thromboxane A2 + oxidized [NADPH--hemoprotein reductase] (rxn53757)
18-hydroxy-9alpha,11alpha-methylene thromboxane A2 (cpd37865): formula C21H33O5, charge -1; SMILES CCC(O)CC[C@H](O)/C=C/[C@H]1O[C@H]2C[C@H](C2)[C@@H]1C/C=C\CCCC(=O)[O-]; InChIKey GQTKTVLOOUFFTJ-QLKVQSEBSA-M; synonyms (5Z)-7-{(1R,3R,4S,5R)-3-[(1E,3S)-3,6-dihydroxyoct-1-en-1-yl]-2-oxabicyclo[3.1.1]heptan-4-yl}hept-5-enoate; 18-hydroxy-(9alpha,11alpha)-methylene TXA2(1-); 18-hydroxy-(9alpha,11alpha)-methylene thromboxane A2(1-); ChEBI 138324; reaction: O2 + 9alpha,11alpha-methylene thromboxane A2 + reduced [NADPH--hemoprotein reductase] <=> H2O + H+ + 18-hydroxy-9alpha,11alpha-methylene thromboxane A2 + oxidized [NADPH--hemoprotein reductase] (rxn53758)
N(tele)-(N(7)-methylguanosine 5'-phospho)-L-histidine residue (cpd37866): formula C17H22N8O8PR2, charge 1; SMILES *[NH2+][C@@H](Cc1cn(P(=O)([O-])OC[C@H]2O[C@@H](n3c[n+](C)c4c(=O)[nH]c(N)nc43)[C@H](O)[C@@H]2O)cn1)C(*)=O; ChEBI 138334
4-methylpent-3-en-1-yl acetate (cpd37867): formula C8H14O2, charge 0; SMILES CC(=O)OCCC=C(C)C; InChIKey BLCVRQROLSDXAH-UHFFFAOYSA-N; synonyms homoprenyl acetate; ChEBI 138373; reaction: NADPH + O2 + H+ + Sulcatone => H2O + NADP + 4-methylpent-3-en-1-yl acetate (rxn53778)
(1E)-2,6-dimethylhepta-1,5-dien-1-yl formate (cpd37868): formula C10H16O2, charge 0; SMILES CC(C)=CCC/C(C)=C/OC=O; InChIKey IKCSRILZGJCOGF-JXMROGBWSA-N; ChEBI 138375; reaction: NADPH + O2 + H+ + Geranial => H2O + NADP + (1E)-2,6-dimethylhepta-1,5-dien-1-yl formate (rxn53777)
N(omega)-(2'-phospho-ADP-D-ribosyl)-L-arginine residue (cpd37869): formula C21H32N9O17P3R2, charge -2; SMILES *[NH2+][C@@H](CCC[NH+]=C(N)N[C@H]1O[C@H](COP(=O)([O-])OP(=O)([O-])OC[C@H]2O[C@@H](n3cnc4c(N)ncnc43)[C@H](OP(=O)([O-])[O-])[C@@H]2O)[C@@H](O)[C@H]1O)C(*)=O; ChEBI 138385
OPC8-CoA (cpd37870): formula C39H60N7O18P3S, charge -4; SMILES CC/C=C\C[C@@H]1C(=O)CC[C@@H]1CCCCCCCC(=O)SCCNC(=O)CCNC(=O)[C@H](O)C(C)(C)COP(=O)([O-])OP(=O)([O-])OC[C@H]1O[C@@H](n2cnc3c(N)ncnc32)C(O)[C@H]1OP(=O)([O-])[O-]; InChIKey JZIQDJLBFKTBAK-JWGFFLAFSA-J; ChEBI 138396; reaction: ATP + CoA + OPC-8 <=> PPi + AMP + OPC8-CoA (rxn53783)
(10Z,15Z)-12-oxophytodienoyl-CoA (cpd37871): formula C39H58N7O18P3S, charge -4; SMILES CC/C=C\C[C@@H]1C(=O)C=C[C@@H]1CCCCCCCC(=O)SCCNC(=O)CCNC(=O)[C@H](O)C(C)(C)COP(=O)([O-])OP(=O)([O-])OC[C@H]1O[C@@H](n2cnc3c(N)ncnc32)[C@H](O)[C@@H]1OP(=O)([O-])[O-]; InChIKey XQXACJRPGQOJGP-LLHOYASASA-J; synonyms OPDA-CoA(4-); ChEBI 138398; reaction: ATP + CoA + 12-OPDA <=> PPi + AMP + (10Z,15Z)-12-oxophytodienoyl-CoA (rxn53785)
(4E)-hexenoyl-CoA (cpd37872): formula C27H40N7O17P3S, charge -4; SMILES C/C=C/CCC(=O)SCCNC(=O)CCNC(=O)[C@H](O)C(C)(C)COP(=O)([O-])OP(=O)([O-])OC[C@H]1O[C@@H](n2cnc3c(N)ncnc32)[C@H](O)[C@@H]1OP(=O)([O-])[O-]; InChIKey PNNYOOSXZDIZBV-HWYUJMJYSA-J; synonyms trans-hex-4-enoyl-CoA(4-); ChEBI 138404; reaction: NADPH + H+ + sorbyl-CoA => NADP + (4E)-hexenoyl-CoA (rxn53787)
OPC-6 (cpd37873): formula C16H25O3, charge -1; SMILES CC/C=C\C[C@H]1C(=O)CC[C@H]1CCCCCC(=O)[O-]; InChIKey WIJWBOWLVOOYFR-BDSSXFGHSA-M; synonyms 6-{(1R,2R)-3-oxo-2-[(2Z)-pent-2-en-1-yl]cyclopentyl}hexanoate; OPC-6:0; ChEBI 138430; reaction: ATP + CoA + OPC-6 <=> PPi + AMP + OPC6-CoA (rxn53796)